ANGPTL4 (angiopoietin-like 4)
Signalling relations curated in SPIKE. Organism: Homo sapiens.

- Interacts with: AKAP9 (IP) [PMID 17353931]; CDK4 (IP) [PMID 17353931]; ARPC1A (IP) [PMID 17353931]; TWF2 (IP) [PMID 17353931]; RBL1 (IP) [PMID 17353931]; CDKN2A (IP) [PMID 17353931]; AICDA (IP) [PMID 17353931]; BRINP1 (IP) [PMID 17353931]; ARPC5 (IP) [PMID 17353931]; ARPC4 (IP) [PMID 17353931]; ARPC3 (IP) [PMID 17353931]; ARPC1B (IP) [PMID 17353931]; ARPC2 (IP) [PMID 17353931]